Pathway figure: Regulated cell death (RCD) in cancer: key pathways and targeted therapies
Paper: Regulated cell death (RCD) in cancer: key pathways and targeted therapies. Fu Peng, et al. Signal Transduct Target Ther. 2022;7:286. PMC9376115, F5
Text mining of the figure suggests these Homo sapiens genes: NLRP4, NLRP3, NLRC4, AIM2, GSDMD, NLRP1, GSDMC, GSDMB
Text mining of the figure suggests these Mus musculus genes: Nlrp3, Nlrc4, Aim2, Gsdmd, Gsdmc

Caption: Small-molecule compounds targeting pyroptosis pathways in cancer. There are two main pathways and two other pathways that exert antitumor activity by targeting pyroptosis. Pyroptosis pathway can be divided into classical pyroptosis pathway and non-classical pyroptosis pathway. The activation of classical pyroptosis pathway is initiated by PAMPs or damps. After NLRs or ALRs recognize specific stimuli, they start to assemble to form inflammatory bodies and process to form activated caspase-1. Caspase-1 cuts GSDMD, and the N-terminal of GSDMD is located and aggregated on the cell membrane to form pores. In addition, caspase-1 cleaves pro-IL-1β and pro-IL-18 to form mature IL-1β and IL-18, and the intracellular contents are secreted outside the membrane through the membrane pore. The nonclassical focal death pathway depends on the activation of caspase-4/Caspase-5/caspase-11. After stimulated by LPS in the cytoplasm, caspase-4/Caspase-5/caspase11 can directly bind to the conserved structure lipid A of LPS, cause oligomerization and activation, further cut GSDMD, cause the N-terminal of GSDMD to disintegrate and locate in the cell membrane to form membrane pores. In caspase-3-dependent cell death, GSDME is the reaction substrate of Caspase-3. GSDME can be cleaved by activated caspase-3 to generate its N-terminal fragment, which performs pyroptosis by penetrating the plasma membrane. Granzyme B can also participate in NK cell induced pyroptosis by cleaving GSDME. In addition, TNF-γ acts on TNFR, activates the N-terminal cleavage of GSDMC mediated by caspase-8, locates in the cell membrane, forms membrane pores, and finally induces pyroptosis. IFN-γ by acting on ifngr, causes the N-terminal of GSDMB to cleave and locate to the cell membrane to form membrane pores and induce pyroptosis. Granzyme A can also induce pyroptosis by cleaving GSDMB
